Organism: Homo sapiens

Receptors in cell-cell communication lists:
EPHA7 (Ephrin type-A receptor 7): listed by CellTalkDB, Cellinker (via LIANA), LIANA consensus, OmniPath ligrecextra, connectomeDB2020; plasma membrane ligand; PMID 9707552, 11544254
EPHB2 (Ephrin type-B receptor 2): listed by CellTalkDB, Cellinker (via LIANA), LIANA consensus, OmniPath ligrecextra, connectomeDB2020; plasma membrane ligand; PMID 9707552
EPHB3 (Ephrin type-B receptor 3): listed by CellTalkDB, Cellinker (via LIANA), LIANA consensus, OmniPath ligrecextra, connectomeDB2020; plasma membrane ligand; PMID 9707552
EPHB6 (Ephrin type-B receptor 6): listed by CellTalkDB, Cellinker (via LIANA), LIANA consensus, OmniPath ligrecextra, connectomeDB2020; plasma membrane ligand; PMID 9707552
F11R (Junctional adhesion molecule A): listed by CellTalkDB, Cellinker (via LIANA), OmniPath ligrecextra, connectomeDB2020; plasma membrane ligand; PMID 10856295
NECTIN1 (Nectin-1): listed by CellTalkDB, Cellinker (via LIANA), OmniPath ligrecextra, connectomeDB2020; plasma membrane ligand; PMID 10225955, 10617658, 15811349, 11544254
NECTIN2 (Nectin-2): listed by CellTalkDB, Cellinker (via LIANA), OmniPath ligrecextra, connectomeDB2020; plasma membrane ligand; PMID 26198319, 32196115, 10225955, 23750010, 10617658, 15811349, 10733589, 11544254
NECTIN3 (Nectin-3): listed by CellTalkDB, Cellinker (via LIANA), OmniPath ligrecextra, connectomeDB2020; plasma membrane ligand; PMID 25263091, 10744716, 11024295, 15811349
NECTIN4 (Nectin-4): listed by CellTalkDB, Cellinker (via LIANA), OmniPath ligrecextra, connectomeDB2020; plasma membrane ligand; PMID 25926640, 11544254, 15811349
NRXN2 (Neurexin-2): listed by CellTalkDB, Cellinker (via LIANA), OmniPath ligrecextra; PMID 9707552
NRXN3 (Neurexin-3): listed by CellTalkDB, Cellinker (via LIANA), OmniPath ligrecextra; PMID 9707552

Ligand: AFDN
Protein name: Afadin